Kv12.1
Class: voltage-gated ion channel
Family: Voltage-gated potassium channels (Kv)
Genes: human KCNH8; mouse Kcnh8; rat Kcnh8

Ligands:
Ba2+ (channel blocker; pIC50 3.7; human; PMID 12890647)
Cd2+ (gating inhibitor; mouse; PMID 19580749)
Zn2+ (gating inhibitor, non-selective; mouse; PMID 19580749)